CAMK2N1 (Homo sapiens): relations recorded in HumanCyc
Pathway Commons derived these pairs by rule from the database's reactions. Any PMIDs belong to those reactions, and may not test the pair.

CAMK2N1 catalyses a step that follows the step catalysed by OGA [PMID 11788610].